# ent-sandaracopimaradien-3beta-ol,[reduced NADPH---hemoprotein reductase]:oxygen oxidoreductase (oryzalexin E forming)
KEGG reaction R11657

Equation
ent-Sandaracopimaradien-3beta-ol + [Reduced NADPH---hemoprotein reductase] + Oxygen <=> Oryzalexin E + [Oxidized NADPH---hemoprotein reductase] + H2O

Compounds
- H2O (C00001, H2O)
- Oxygen (C00007, O2)
- [Reduced NADPH---hemoprotein reductase] (C03024)
- [Oxidized NADPH---hemoprotein reductase] (C03161)
- ent-Sandaracopimaradien-3beta-ol (C21560, C20H32O)
- Oryzalexin E (C21561, C20H32O2)

Substrate-product pairs
- ent-Sandaracopimaradien-3beta-ol / Oryzalexin E (RC03138)

Pathways
- Diterpenoid biosynthesis (map00904)
- Biosynthesis of secondary metabolites (map01110)

Enzymes
- oryzalexin E synthase (EC 1.14.14.122)
- oryzalexin E synthase (EC 1.14.13.192)

Orthologs
- oryzalexin E synthase (CYP76M6, K21718)

Cross-references
- RHEA: 41471
